Reaction: NADP+ + Nalorphine <-> H+ + NADPH + Nalorphinone (SABIO-RK)

Cavia porcellus: morphine 6-dehydrogenase (EC 1.1.1.218). Source: Purification and characterization of guinea pig liver morphine 6-dehydrogenase (PMID 2580834).
  NADP+ + Nalorphine => NADPH + Nalorphinone + H+; tissue liver; rate law Michaelis-Menten; pH 9.1, 25 °C; concentration(NADP+) 0.001 M, Vmax/Km(Nalorphine) 0.6167 katal M^-1 g^-1, Km(Nalorphine) 4.8e-05 M, Vmax 3e-05 katal g^-1